silver chloride
Mus musculus, Comparative Toxicogenomics Database, MeSH C037548

Silver chloride affects the localization of protein:
- Atp7a (PMID 16317117)
